Reaction catalysed:
- Hydrolysis of gamma-D-glutamyl bonds to the L-terminus (position 7) of meso-diaminopimelic acid (meso-A2pm) in 7-(L-Ala-gamma-D-Glu)-meso-A2pm and 7-(L-Ala-gamma-D-Glu)-7-(D-Ala)-meso-A2pm. It is required that the D-terminal amino and carboxy groups of meso-A2pm are unsubstituted
Cofactors recorded on its proteins: Zn(2+) (1)

Swiss-Prot proteins (3 in 3 organisms):
- Bacillus subtilis (strain 168): cwlS (O31852)
- Lysinibacillus sphaericus (Bacillus sphaericus): Q03415
- Pseudomonas aeruginosa (strain ATCC 15692 / DSM 22644 / CIP 104116 / JCM 14847 / LMG 12228 / 1C / PRS 101 / PAO1): tse1 (Q9I2Q1)

This is EC 3.4.19.11, gamma-D-glutamyl-meso-diaminopimelate peptidase.
Other names: endopeptidase I; gamma-D-glutamyl-L-diamino acid endopeptidase I; gamma-D-glutamyl-meso-diaminopimelate peptidase I
Class: Hydrolases (EC 3.-.-.-) > Acting on peptide bonds (peptidases) (EC 3.4.-.-) > Omega peptidases (EC 3.4.19.-)
Comments:
- Metallopeptidase from Bacillus sphaericus, the substrates being components of the bacterial spore wall.
- Belongs to peptidase family M14.
